aluminum fluoride
Rattus norvegicus, Comparative Toxicogenomics Database, MeSH C032311

Interactions in context:
- PLCB1 protein promotes the reaction [aluminum fluoride results in increased abundance of Inositol Phosphates] (PMID 11377826)
